Curated chemical-gene interactions, Comparative Toxicogenomics Database
Organism: Rattus norvegicus

The compound results in increased expression of mRNA:
- Bglap, Igf1, Tgfb1 (PMID 18236786)
- Bmp4, Runx2 (PMID 20019778)
- Nos2, Nos3 (PMID 15329286)
- Bmp2 (PMID 16543677)
- Nos1 (PMID 16281085)
- Spp1 (PMID 16696327)

The compound affects the expression of protein:
- Bcl2, Bcl2l11, Il6, Sirt1, Sod2, Tnf (PMID 25472572)

The compound results in increased expression of protein:
- Nos2, Nos3 (PMID 15329286)

The compound affects the localization of protein:
- Foxo3 (PMID 25472572)

The compound results in decreased expression of mRNA alternative form:
- Pde5a (PMID 17120748)

The compound affects the expression of mRNA:
- Sirt1 (PMID 25472572)

Interactions in context:
- [paeonol co-treated with the compound co-treated with nobiletin co-treated with Ginsenosides co-treated with astragaloside A] results in decreased expression of AKT1 mRNA (PMID 32344236)
- [paeonol co-treated with the compound co-treated with nobiletin co-treated with Ginsenosides co-treated with astragaloside A] results in decreased expression of and results in decreased phosphorylation of AKT1 protein (PMID 32344236)
- the compound inhibits the reaction [APP protein alternative form results in decreased expression of SOD2 mRNA] (PMID 19782061)
- the compound inhibits the reaction [APP protein alternative form results in increased expression of BACE1 mRNA] (PMID 19782061)
- the compound inhibits the reaction [Cadmium results in increased expression of BAX mRNA] (PMID 39197519)
- the compound inhibits the reaction [Cadmium results in increased expression of CASP1 mRNA] (PMID 39197519)
- the compound inhibits the reaction [Cadmium results in increased expression of CASP3 mRNA] (PMID 39197519)
- the compound inhibits the reaction [Cadmium results in increased expression of CASP9 mRNA] (PMID 39197519)
- [paeonol co-treated with the compound co-treated with nobiletin co-treated with Ginsenosides co-treated with astragaloside A] results in decreased expression of and results in decreased phosphorylation of EGFR protein (PMID 32344236)
- [paeonol co-treated with the compound co-treated with nobiletin co-treated with Ginsenosides co-treated with astragaloside A] results in decreased expression of EGFR mRNA (PMID 32344236)
- the compound inhibits the reaction [Dietary Fats results in increased expression of GPT protein] (PMID 37888945)
- the compound inhibits the reaction [Cadmium results in increased expression of GSDMD mRNA] (PMID 39197519)
- the compound inhibits the reaction [Cadmium results in increased expression of HAVCR1 protein] (PMID 39197519)
- the compound inhibits the reaction [Cadmium results in increased expression of IL1B mRNA] (PMID 39197519)
- the compound inhibits the reaction [Dietary Fats results in increased expression of IL1B protein] (PMID 37888945)
- [paeonol co-treated with the compound co-treated with nobiletin co-treated with Ginsenosides co-treated with astragaloside A] results in decreased secretion of IL1B protein (PMID 32344236)
- the compound inhibits the reaction [Cadmium results in increased expression of IL6 mRNA] (PMID 39197519)
- the compound inhibits the reaction [Dietary Fats results in increased expression of IL6 protein] (PMID 37888945)
- [paeonol co-treated with the compound co-treated with nobiletin co-treated with Ginsenosides co-treated with astragaloside A] results in decreased secretion of IL6 protein (PMID 32344236)
- the compound inhibits the reaction [Cadmium results in increased expression of LCN2 protein] (PMID 39197519)
- the compound inhibits the reaction [Dietary Fats results in increased phosphorylation of MAPK1 protein] (PMID 37888945)
- the compound inhibits the reaction [Fatty Acids, Nonesterified results in increased phosphorylation of MAPK1 protein] (PMID 37888945)
- the compound inhibits the reaction [Dietary Fats results in increased phosphorylation of MAPK3 protein] (PMID 37888945)
- the compound inhibits the reaction [Fatty Acids, Nonesterified results in increased phosphorylation of MAPK3 protein] (PMID 37888945)
- the compound inhibits the reaction [Dietary Fats results in decreased expression of MIR206 mRNA] (PMID 37888945)
- [paeonol co-treated with the compound co-treated with nobiletin co-treated with Ginsenosides co-treated with astragaloside A] affects the secretion of MMP9 protein (PMID 32344236)
- [paeonol co-treated with the compound co-treated with nobiletin co-treated with Ginsenosides co-treated with astragaloside A] results in decreased expression of and results in decreased phosphorylation of MTOR protein (PMID 32344236)
- [paeonol co-treated with the compound co-treated with nobiletin co-treated with Ginsenosides co-treated with astragaloside A] results in decreased expression of MTOR mRNA (PMID 32344236)
- [paeonol co-treated with the compound co-treated with nobiletin co-treated with Ginsenosides co-treated with astragaloside A] results in decreased expression of MUC5AC mRNA (PMID 32344236)
- [paeonol co-treated with the compound co-treated with nobiletin co-treated with Ginsenosides co-treated with astragaloside A] results in decreased secretion of MUC5AC protein (PMID 32344236)
- [paeonol co-treated with the compound co-treated with nobiletin co-treated with Ginsenosides co-treated with astragaloside A] results in decreased expression of MUC5B mRNA (PMID 32344236)
- the compound inhibits the reaction [Cadmium results in increased expression of NLRP3 mRNA] (PMID 39197519)
- the compound inhibits the reaction [Cadmium results in increased expression of P2RX7 mRNA] (PMID 39197519)
- Histone Deacetylase Inhibitors inhibits the reaction [the compound inhibits the reaction [Rotenone results in decreased expression of PPARGC1A protein]] (PMID 31251943)
- the compound inhibits the reaction [Rotenone results in decreased expression of PPARGC1A protein] (PMID 31251943)
- the compound inhibits the reaction [Cadmium results in increased expression of PYCARD mRNA] (PMID 39197519)
- the compound inhibits the reaction [Cadmium results in increased expression of RELA mRNA] (PMID 39197519)
- the compound inhibits the reaction [Dietary Fats results in increased phosphorylation of RELA protein] (PMID 37888945)
- the compound inhibits the reaction [Fatty Acids, Nonesterified results in increased phosphorylation of RELA protein] (PMID 37888945)
- Histone Deacetylase Inhibitors inhibits the reaction [the compound inhibits the reaction [Rotenone results in decreased expression of SIRT3 protein]] (PMID 31251943)
- the compound inhibits the reaction [Rotenone results in decreased expression of SIRT3 protein] (PMID 31251943)
- the compound inhibits the reaction [bisphenol A results in decreased expression of SLC17A7 protein] (PMID 38043803)
- the compound inhibits the reaction [Rotenone results in decreased expression of TH protein] (PMID 31251943)
- [paeonol co-treated with the compound co-treated with nobiletin co-treated with Ginsenosides co-treated with astragaloside A] affects the secretion of TIMP1 protein (PMID 32344236)
- the compound inhibits the reaction [Cadmium results in increased expression of TLR4 mRNA] (PMID 39197519)
- the compound inhibits the reaction [Cadmium results in increased expression of TNF mRNA] (PMID 39197519)
- [paeonol co-treated with the compound co-treated with nobiletin co-treated with Ginsenosides co-treated with astragaloside A] results in decreased secretion of TNF protein (PMID 32344236)

Effects on cell and tissue processes:
- Histone Deacetylase Inhibitors inhibits the reaction [the compound inhibits the reaction [Rotenone results in decreased aerobic respiration]], in PC12 Cells (PMID 31251943)
- the compound inhibits the reaction [Rotenone results in decreased aerobic respiration], in PC12 Cells (PMID 31251943)
- the compound affects apoptotic process, in Intestines (PMID 25472572)
- the compound inhibits the reaction [Cadmium results in increased apoptotic process], in Kidney (PMID 39197519)
- Histone Deacetylase Inhibitors inhibits the reaction [the compound inhibits the reaction [Rotenone results in decreased cell redox homeostasis]], in PC12 Cells (PMID 31251943)
- the compound inhibits the reaction [Rotenone results in decreased cell redox homeostasis], in PC12 Cells (PMID 31251943)
- the compound inhibits the reaction [[Dietary Fats affects cholesterol metabolic process] which results in decreased abundance of Cholesterol, HDL], in Serum (PMID 37888945)
- the compound inhibits the reaction [[Dietary Fats affects cholesterol metabolic process] which results in increased abundance of Cholesterol], in Serum (PMID 37888945)
- the compound inhibits the reaction [[Dietary Fats affects cholesterol metabolic process] which results in increased abundance of Cholesterol, LDL], in Serum (PMID 37888945)
- the compound inhibits the reaction [[Cadmium affects creatinine metabolic process] which results in increased abundance of Creatinine], in Serum (PMID 39197519)
- the compound inhibits the reaction [bisphenol A results in decreased dendritic spine], in Brain, Hippocampus, Dendritic Spines (PMID 38043803)
- the compound inhibits the reaction [[Cadmium results in increased detection of oxidative stress] which results in increased abundance of Malondialdehyde], in Kidney (PMID 39197519)
- Histone Deacetylase Inhibitors inhibits the reaction [the compound inhibits the reaction [Rotenone results in increased glutathione metabolic process]], in PC12 Cells (PMID 31251943)
- Histone Deacetylase Inhibitors inhibits the reaction [the compound inhibits the reaction [[Rotenone results in increased glutathione metabolic process] which results in increased oxidation of Glutathione]], in PC12 Cells (PMID 31251943)
- the compound inhibits the reaction [Rotenone results in increased glutathione metabolic process], in PC12 Cells (PMID 31251943)
- the compound inhibits the reaction [[Rotenone results in increased glutathione metabolic process] which results in increased oxidation of Glutathione], in PC12 Cells (PMID 31251943)
- the compound inhibits the reaction [Dietary Fats results in increased lipid droplet formation], in Liver (PMID 37888945)
- the compound inhibits the reaction [bisphenol A results in decreased memory], in Brain (PMID 38043803)
- [paeonol co-treated with the compound co-treated with nobiletin co-treated with Ginsenosides co-treated with astragaloside A] results in decreased mucus secretion, in Bronchi, Goblet Cells (PMID 32344236)
- Histone Deacetylase Inhibitors inhibits the reaction [the compound inhibits the reaction [Rotenone results in increased negative regulation of cell population proliferation]], in PC12 Cells (PMID 31251943)
- the compound inhibits the reaction [Rotenone results in increased negative regulation of cell population proliferation], in PC12 Cells (PMID 31251943)
- Histone Deacetylase Inhibitors inhibits the reaction [the compound inhibits the reaction [Rotenone results in increased negative regulation of superoxide dismutase activity]], in PC12 Cells (PMID 31251943)
- the compound inhibits the reaction [Rotenone results in increased negative regulation of superoxide dismutase activity], in PC12 Cells (PMID 31251943)
- the compound inhibits the reaction [TARDBP protein results in increased positive regulation of apoptotic process], in Chondrocytes (PMID 30734541)
- the compound inhibits the reaction [Rotenone results in increased positive regulation of neuron death], in Substantia Nigra, Dopaminergic Neurons (PMID 31251943)
- Histone Deacetylase Inhibitors inhibits the reaction [the compound inhibits the reaction [Rotenone results in increased positive regulation of reactive oxygen species biosynthetic process]], in PC12 Cells (PMID 31251943)
- the compound inhibits the reaction [Rotenone results in increased positive regulation of reactive oxygen species biosynthetic process], in PC12 Cells (PMID 31251943)
- the compound inhibits the reaction [Cadmium results in decreased superoxide dismutase activity], in Kidney (PMID 39197519)
- the compound inhibits the reaction [[Dietary Fats affects triglyceride metabolic process] which results in increased abundance of Triglycerides], in Serum (PMID 37888945)

Compound: icariin (MeSH C056599)
